Reaction: H2O + S-Acetylglutathione <-> Acetate + Reduced glutathione (SABIO-RK)
MetaNetX Reaction: MNXR129731

Bos taurus: hydroxyacylglutathione hydrolase (EC 3.1.2.6). Source: Isolation of glyoxalase II from bovine liver mitochondria (PMID 2328024).
  S-Acetylglutathione + H2O => Reduced glutathione + Acetate; tissue liver; rate law Michaelis-Menten; 20 °C; Vmax 0.0005367 mol s^-1 g^-1, concentration(S-Acetylglutathione) 5e-05 to 0.0004 M, Km(S-Acetylglutathione) 0.00083 M
Rattus norvegicus: hydroxyacylglutathione hydrolase (EC 3.1.2.6), Hagh (O35952). Source: Isolation of glyoxalase II from two different compartments of rat liver mitochondria. Kinetic and immunochemical characterization of the enzymes (PMID 2804125).
  S-Acetylglutathione + H2O => Reduced glutathione + Acetate; tissue liver; rate law Michaelis-Menten; pH 7.2, 20 °C; Km(S-Acetylglutathione) 0.0006 ± 0.000276 M, concentration(S-Acetylglutathione) 5e-05 to 0.0004 M, Vmax 0.0006983 ± 8.667e-05 katal g^-1
  H2O + S-Acetylglutathione => Acetate + Reduced glutathione; tissue liver; rate law Michaelis-Menten; pH 7.2, 20 °C; concentration(S-Acetylglutathione) 5e-05 to 0.0004 M, Km(S-Acetylglutathione) 0.000603 ± 0.000326 M, Vmax 0.000495 ± 2.5e-05 katal g^-1
Rattus norvegicus: hydroxyacylglutathione hydrolase (EC 3.1.2.6), Hagh (O35952). Source: Demonstration of glyoxalase II in rat liver mitochondria. Partial purification and occurrence in multiple forms (PMID 3382669).
  H2O + S-Acetylglutathione => Acetate + Reduced glutathione; tissue liver; rate law Michaelis-Menten; pH 7.2, 20 °C; Km(S-Acetylglutathione) 0.000568 M, Vmax 0.0008267 ± 0.0001097 mol s^-1 g^-1, concentration(S-Acetylglutathione) 5e-05 to 0.0004 M
  H2O + S-Acetylglutathione => Reduced glutathione + Acetate; tissue liver; rate law Michaelis-Menten; pH 7.2, 20 °C; Km(S-Acetylglutathione) 0.000662 M, concentration(S-Acetylglutathione) 5e-05 to 0.0004 M, Vmax 0.001545 ± 0.0002907 mol s^-1 g^-1
  H2O + S-Acetylglutathione => Acetate + Reduced glutathione; tissue liver; rate law Michaelis-Menten; pH 7.2, 20 °C; Vmax 0.000635 ± 0.0002483 mol s^-1 g^-1, Km(S-Acetylglutathione) 0.000662 M, concentration(S-Acetylglutathione) 5e-05 to 0.0004 M